# UDP-D-galactose:(glucosyl)LPS alpha-1,3-D-galactosyltransferase
KEGG ortholog K03278
Symbol: waaI, rfaI
EC: 2.4.1.44

Reactions catalysed:
UDP-alpha-D-galactose + Lipopolysaccharide <=> UDP + 3-alpha-D-Galactosyl-[lipopolysaccharide glucose] (R01997)

Pathways:
Lipopolysaccharide biosynthesis (map00540)
Metabolic pathways (map01100)

Functional classification:
KEGG Orthology (KO) > Brite Hierarchies > Protein families: metabolism > Lipopolysaccharide biosynthesis proteins
Enzymes > 2. Transferases > 2.4  Glycosyltransferases > 2.4.1  Hexosyltransferases > 2.4.1.44  lipopolysaccharide 3-alpha-galactosyltransferase
Lipopolysaccharide biosynthesis proteins > Core region
Glycosyltransferase reactions [br08203.html] > Galactosyltransferase reactions

Cross-references:
COG: COG1442
GO: 0008918
CAZy: GT8

References:
Schnaitman CA and Klena JD. Genetics of lipopolysaccharide biosynthesis in enteric bacteria. Microbiol Rev 57:655-82 (1993) PMID:7504166
Heinrichs DE et al. The assembly system for the lipopolysaccharide R2 core-type of Escherichia coli is a hybrid of those found in Escherichia coli K-12 and Salmonella enterica. Structure and function of the R2 WaaK and WaaL homologs. J Biol Chem 273:8849-59 (1998) PMID:9535865
